MARK3 (microtubule affinity regulating kinase 3)
Homo sapiens, iPTMnet

Substrates (phosphorylation sites) (6):
- FEZ1 (fasciculation and elongation protein zeta 1): S58 (RLIMS-P); PMID 27247180
- PKP2 (plakophilin 2): S82 (UniProt); PMID 12941695
- MAPT (microtubule associated protein tau): S579 (UniProt); PMID 15546861
- CDC25C (cell division cycle 25C): S216 (HPRD); S216 (UniProt); PMID 10557092, 11333986, 11551930, 20068231, 9278512, 9543386
- HDAC7 (histone deacetylase 7): S155 (neXtProt); S155 (UniProt); PMID 16980613
- MITF (melanocyte inducing transcription factor): S280 (UniProt); PMID 36608670
